# PRICKLE1 (prickle planar cell polarity protein 1)

Organism: Homo sapiens
Source: PhosphoSitePlus regulatory sites

Modified sites with a known effect (1):
- T370 phosphorylation: LSGNADDtLSRKLDD | function: molecular association, regulation | process: cell motility, induced; cell growth, induced | protein binding: RICTOR (induced) | PMID 27184734

Protein type: Unknown function
UniProt: Q96MT3
